A drug

Properties
* Formula: C12H17NO
* Exact mass: 191.1310
* Mol weight: 191.27

Efficacy
* Repellent

The drug described above: Diethyltoluamide (USP/INN)
KEGG drug D02379
Also called: DEET

Classification
* Anatomical Therapeutic Chemical (ATC) classification > P ANTIPARASITIC PRODUCTS, INSECTICIDES AND REPELLENTS > P03 ECTOPARASITICIDES, INCL. SCABICIDES, INSECTICIDES AND REPELLENTS > P03B INSECTICIDES AND REPELLENTS > P03BX Other insecticides and repellents > P03BX01 Diethyltoluamide
* Classification of Japanese OTC drugs > Agents for sanitation > 82 Pesticides
* Risk category of Japanese OTC drugs > Second-class OTC drugs > Inorganic and organic chemicals > DEET; N,N-Diethyl-meta-toluamide
* Risk category of Japanese OTC drugs > Second-class OTC drugs > Not used for human > Insecticides

Comment
* Same as: C10935
* ATC code: P03BX01

Cross-references
* CAS: 134-62-3
* PubChem: 7849438
* ChEBI: 7071
* PDB-CCD: DE3[PDBj]
* LigandBox: D02379
* J-GLOBAL: J5.598K
